PHOSPHATIDYLINOSITOL PHOSPHATE METABOLISM in Cricetulus griseus
Subsystem of iCHOv1, a genome-scale metabolic model of Cricetulus griseus. It holds 44 reactions and 27 genes.

reaction | equation | compartment | EC | gene rule | PMID
H3 phosphoethanolaminyl transferase, endoplasmic reticulum | Dimannosyl-glucosaminyl-acylphosphatidylinositol (H3) + Phosphatidylethanolamine -> Diglyceride + (mannosyl),(phosphoethanolaminyl)-mannosyl-glucosylaminyl-acylphosphatidylinositol (B) | endoplasmic reticulum | - | Pign | -
H4 phosphoethanolaminyl transferase, endoplasmic reticulum | Trimannosyl-glucosaminyl-acylphosphatidylinositol (H4) + Phosphatidylethanolamine -> Diglyceride + Phosphoethanolaminyl-trimannosyl-glucosaminyl-acylphosphatidylinositol (H6') | endoplasmic reticulum | - | Pigo and Pigf | -
H6' phosphoethanolaminyl transferase, endoplasmic reticulum | Phosphoethanolaminyl-trimannosyl-glucosaminyl-acylphosphatidylinositol (H6') + Phosphatidylethanolamine -> Diglyceride + (phosphoethanolaminyl-mannosyl),(phosphoethanolaminyl)-dimannosyl-glucosaminyl-acylphosphatidylinositol (H7') | endoplasmic reticulum | - | Pigf | -
H7' phosphoethanolaminyl transferase, endoplasmic reticulum | (phosphoethanolaminyl-mannosyl),(phosphoethanolaminyl)-dimannosyl-glucosaminyl-acylphosphatidylinositol (H7') + Phosphatidylethanolamine -> Diglyceride + {[PE-Man-],[PE-]Man},{PE-}Man-GlcN-acylPI | endoplasmic reticulum | - | Pign | -
H8 transamidase, endoplasmic reticulum | {[PE-Man-],[PE-]Man},{PE-}Man-GlcN-acylPI + Glycophosphatidylinositol (GPI)-anchored protein precursor -> {[(Prot-PE-Man),(PE)-Man],[PE]}-Man-GlcN-acylPI + Glycophosphatidylinositol (GPI) signal sequence (C-terminal peptide) | endoplasmic reticulum | - | Pigk and Gpaa1 and Pigu and Pigs and Pigt | -
Glycophosphatidylinositol (GPI) deacylase, endoplasmic reticulum | {[(Prot-PE-Man),(PE)-Man],[PE]}-Man-GlcN-acylPI + H2O -> Deacylated-glycophosphatidylinositol (GPI)-anchored protein + H+ + Hexadecanoate (n-C16:0) | endoplasmic reticulum | - | Pgap1 | -
H6' phosphoethanolaminyl transferase, endoplasmic reticulum | Phosphoethanolaminyl-trimannosyl-glucosaminyl-acylphosphatidylinositol (H6') + Phosphatidylethanolamine -> Diglyceride + (phosphoethanolaminyl-dimannosyl),(phosphoethanolaminyl)-mannosyl-glucosaminyl-acylphosphatidylinositol (H7) | endoplasmic reticulum | - | Pign | -
H7 phosphoethanolaminyl transferase, endoplasmic reticulum | (phosphoethanolaminyl-dimannosyl),(phosphoethanolaminyl)-mannosyl-glucosaminyl-acylphosphatidylinositol (H7) + Phosphatidylethanolamine -> Diglyceride + {[PE-Man-],[PE-]Man},{PE-}Man-GlcN-acylPI | endoplasmic reticulum | - | Pigf and Pigg | -
H7' transamidase, endoplasmic reticulum | (phosphoethanolaminyl-dimannosyl),(phosphoethanolaminyl)-mannosyl-glucosaminyl-acylphosphatidylinositol (H7) + Glycophosphatidylinositol (GPI)-anchored protein precursor -> (phosphoethanolaminyl-dimannosyl),(phosphoethanolaminyl)-mannosyl-glucosaminyl-acylphosphatidylinositol + Glycophosphatidylinositol (GPI) signal sequence (C-terminal peptide) | endoplasmic reticulum | - | Pigu and Gpaa1 and Pigk and Pigs and Pigt | -
Glycophosphatidylinositol (GPI) deacylase, endoplasmic reticulum | (phosphoethanolaminyl-dimannosyl),(phosphoethanolaminyl)-mannosyl-glucosaminyl-acylphosphatidylinositol + H2O -> Deacylated-(phosphoethanolaminyl-dimannosyl),(phosphoethanolaminyl)-mannosyl-glucosaminyl-acylphosphatidylinositol + H+ + Hexadecanoate (n-C16:0) | endoplasmic reticulum | - | Pgap1 | -
H4 phosphoethanolaminyl transferase, endoplasmic reticulum | Trimannosyl-glucosaminyl-acylphosphatidylinositol (H4) + Phosphatidylethanolamine -> Diglyceride + (dimannosyl),(phosphoethanolaminyl)-mannosyl-glucosylaminyl-acylphosphatidylinositol (H6) | endoplasmic reticulum | - | Pign | -
H6 phosphoethanolaminyl transferase, endoplasmic reticulum | (dimannosyl),(phosphoethanolaminyl)-mannosyl-glucosylaminyl-acylphosphatidylinositol (H6) + Phosphatidylethanolamine -> Diglyceride + (phosphoethanolaminyl-dimannosyl),(phosphoethanolaminyl)-mannosyl-glucosaminyl-acylphosphatidylinositol (H7) | endoplasmic reticulum | - | Pigo and Pigf | -
H2 phosphoethanolaminyl transferase, endoplasmic reticulum | Mannosyl-glucosaminyl-acylphosphatidylinositiol (H2) + Phosphatidylethanolamine -> Diglyceride + Phosphoethanolaminyl-mannosyl-glucosylaminyl-acylphosphatidylinositol (H5) | endoplasmic reticulum | - | Pign | -
M4C phosphoethanolaminyl transferase, endoplasmic reticulum | (trimannosyl),(phosphoethanolaminyl)-mannosyl-glucosaminyl-acylphosphatidylinositol (M4C) + Phosphatidylethanolamine -> Diglyceride + ({[(mannosyl),(phosphoethanolaminyl)]-dimannosyl},{phosphoethanolaminyl})-mannosyl-glucosaminyl-acylphosphatidylinositol (M4B) | endoplasmic reticulum | - | - | -
M4B phosphoethanolaminyl transferase, endoplasmic reticulum | ({[(mannosyl),(phosphoethanolaminyl)]-dimannosyl},{phosphoethanolaminyl})-mannosyl-glucosaminyl-acylphosphatidylinositol (M4B) + Phosphatidylethanolamine -> Diglyceride + Mannosyl-3-(phosphoethanolaminyl-mannosyl)-glucosaminyl-acylphosphatidylinositol (M4A)) | endoplasmic reticulum | - | Pigf and Pigg | -
M4A transamidase, endoplasmic reticulum | Mannosyl-3-(phosphoethanolaminyl-mannosyl)-glucosaminyl-acylphosphatidylinositol (M4A)) + Glycophosphatidylinositol (GPI)-anchored protein precursor -> Glycophosphatidylinositol (GPI) signal sequence (C-terminal peptide) + Mannosyl-3-(phosphoethanolaminyl-mannosyl)-glucosaminyl-acylphosphatidylinositol-Protein (M4A) | endoplasmic reticulum | - | Pigk and Gpaa1 and Pigu and Pigs | -
M4B transamidase, endoplasmic reticulum | ({[(mannosyl),(phosphoethanolaminyl)]-dimannosyl},{phosphoethanolaminyl})-mannosyl-glucosaminyl-acylphosphatidylinositol (M4B) + Glycophosphatidylinositol (GPI)-anchored protein precursor -> Glycophosphatidylinositol (GPI) signal sequence (C-terminal peptide) + ({[(mannosyl),(phosphoethanolaminyl)]-dimannosyl},{phosphoethanolaminyl})-mannosyl-glucosaminyl-acylphosphatidylinositol-Protein (M4B) | endoplasmic reticulum | - | Pigk and Pigu and Gpaa1 and Pigs and Pigt | -
Phosphatidylinositol-3,5-bisphosphate 3-phosphatase | H2O + 1-phosphatidyl-1D-myo-inositol 3,5-bisphosphate(5-) -> 1-phosphatidyl-1D-myo-inositol 5-phosphate(3-) + Phosphate | cytosol | 3.1.3.95 | Mtmr3 | -
Phosphatidylinositol-3-phosphate 3-phosphatase | H2O + 1-phosphatidyl-1D-myo-inositol 3-phosphate(3-) -> 1-phosphatidyl-1D-myo-inositol(1-) + Phosphate | cytosol | 3.1.3.67, 3.1.3.64 | Mtmr3 | -
Phosphatidylinositol N-acetylglucosaminyltransferase | 1-phosphatidyl-1D-myo-inositol(1-) + UDP-N-acetyl-D-glucosamine -> 6-(N-acetyl-alpha-D-glucosaminyl)-1-phosphatidyl-1D-myo-inositol(1-) + H+ + UDP | cytosol | - | Pigc and Pigh and Piga and Pigq | -
N-acetylglucosaminylphosphatidylinositol deacetylase | 6-(N-acetyl-alpha-D-glucosaminyl)-1-phosphatidyl-1D-myo-inositol(1-) + H2O -> Acetate + 6-(alpha-D-glucosaminyl)-1-phosphatidyl-1D-myo-inositol | cytosol | 3.5.1.89 | Pigl | -
Glucosaminylphosphatidyl inositol acetyltransferase | 6-(alpha-D-glucosaminyl)-1-phosphatidyl-1D-myo-inositol + Palmitoyl-CoA (n-C16:0CoA) -> CoA + Glucosaminyl-acylphosphatidylinositol | cytosol | - | Pigw | -
RE3273 | H2O + 1-phosphatidyl-1D-myo-inositol(1-) -> H+ + Myo-Inositol + Phosphatidate(2-) | cytosol | - | Pld1 or Pld2 | -
Phosphatidylinositol-4-phosphate 4-phosphatase, nuclear | H2O + 1-phosphatidyl-1D-myo-inositol 4-phosphate(3-) -> 1-phosphatidyl-1D-myo-inositol(1-) + Phosphate | nucleus | - | - | -
RE1441 | ATP + 1-phosphatidyl-1D-myo-inositol(1-) <-> ADP + H+ + 1-phosphatidyl-1D-myo-inositol 5-phosphate(3-) | golgi apparatus | 2.7.1.150 | LOC100750926 or Pip5k1c or Pip5k1a | -
RE2972 | ATP + 1-phosphatidyl-1D-myo-inositol 5-phosphate(3-) <-> ADP + H+ + Phosphatidylinositol 4,5-bisphosphate | golgi apparatus | 2.7.1.149 | - | -
RE2973 | ATP + 1-phosphatidyl-1D-myo-inositol 5-phosphate(3-) <-> ADP + H+ + 1-phosphatidyl-1D-myo-inositol 3,5-bisphosphate(5-) | golgi apparatus | - | - | -
RE1957 | ATP + 1-phosphatidyl-1D-myo-inositol 3,5-bisphosphate(5-) <-> ADP + H+ + 1-phosphatidyl-1D-myo-inositol 3,4,5-trisphosphate(7-) | golgi apparatus | - | - | -
RE2974 | ATP + 1-phosphatidyl-1D-myo-inositol 3-phosphate(3-) <-> ADP + H+ + 1-phosphatidyl-1D-myo-inositol 3,5-bisphosphate(5-) | golgi apparatus | 2.7.1.150 | LOC100750926 or Pip5k1c or Pip5k1a | -
RE1447 | H2O + Phosphatidylinositol 4,5-bisphosphate <-> 1-phosphatidyl-1D-myo-inositol 5-phosphate(3-) + Phosphate | nucleus | 3.1.3.78, 3.1.3.66 | - | -
RE1448 | H2O + 1-phosphatidyl-1D-myo-inositol 5-phosphate(3-) -> 1-phosphatidyl-1D-myo-inositol(1-) + Phosphate | nucleus | - | - | -
RE2973 | ATP + 1-phosphatidyl-1D-myo-inositol 5-phosphate(3-) <-> ADP + H+ + 1-phosphatidyl-1D-myo-inositol 3,5-bisphosphate(5-) | nucleus | - | - | -
RE2974 | ATP + 1-phosphatidyl-1D-myo-inositol 3-phosphate(3-) <-> ADP + H+ + 1-phosphatidyl-1D-myo-inositol 3,5-bisphosphate(5-) | nucleus | 2.7.1.150 | - | -
RE2974 | ATP + 1-phosphatidyl-1D-myo-inositol 3-phosphate(3-) <-> ADP + H+ + 1-phosphatidyl-1D-myo-inositol 3,5-bisphosphate(5-) | endoplasmic reticulum | 2.7.1.150 | LOC100750926 or Pip5k1c or Pip5k1a | -
RE1957 | ATP + 1-phosphatidyl-1D-myo-inositol 3,5-bisphosphate(5-) -> ADP + H+ + 1-phosphatidyl-1D-myo-inositol 3,4,5-trisphosphate(7-) | endoplasmic reticulum | - | - | -
RE3268 | H2O + 1-phosphatidyl-1D-myo-inositol 3,4,5-trisphosphate(7-) <-> 1-phosphatidyl-1D-myo-inositol 3,5-bisphosphate(5-) + Phosphate | endoplasmic reticulum | - | - | -
RE2973 | ATP + 1-phosphatidyl-1D-myo-inositol 5-phosphate(3-) <-> ADP + H+ + 1-phosphatidyl-1D-myo-inositol 3,5-bisphosphate(5-) | endoplasmic reticulum | - | - | -
RE3273 | H2O + 1-phosphatidyl-1D-myo-inositol(1-) <-> H+ + Myo-Inositol + Phosphatidate(2-) | golgi apparatus | - | Pld1 | -
RE1441 | ATP + 1-phosphatidyl-1D-myo-inositol(1-) -> ADP + H+ + 1-phosphatidyl-1D-myo-inositol 5-phosphate(3-) | endoplasmic reticulum | 2.7.1.150 | - | -
RE1448 | H2O + 1-phosphatidyl-1D-myo-inositol 5-phosphate(3-) -> 1-phosphatidyl-1D-myo-inositol(1-) + Phosphate | endoplasmic reticulum | - | - | -
RE3273 | H2O + 1-phosphatidyl-1D-myo-inositol(1-) <-> H+ + Myo-Inositol + Phosphatidate(2-) | endoplasmic reticulum | - | Pld1 or Pld2 or Pld3 or Pld4 | -
RE2972 | ATP + 1-phosphatidyl-1D-myo-inositol 5-phosphate(3-) <-> ADP + H+ + Phosphatidylinositol 4,5-bisphosphate | endoplasmic reticulum | 2.7.1.149 | Pip4k2a or Pip4k2b or Pip4k2c | -
RE1447 | H2O + Phosphatidylinositol 4,5-bisphosphate <-> 1-phosphatidyl-1D-myo-inositol 5-phosphate(3-) + Phosphate | mitochondria | 3.1.3.78, 3.1.3.66 | - | -
RE2972 | ATP + 1-phosphatidyl-1D-myo-inositol 5-phosphate(3-) -> ADP + H+ + Phosphatidylinositol 4,5-bisphosphate | mitochondria | 2.7.1.149 | - | -